Organism: Escherichia coli O157:H7 (strain EC4115 / EHEC)

Sub-pathway: D-glucose from alpha,alpha-trehalose
Step 1 of 1: Cytoplasmic trehalase, gene treF (ECH74115_4882), UniProt B5YVG5, EC 3.2.1.28
  alpha,alpha-trehalose + H2O = alpha-D-glucose + beta-D-glucose [RHEA:32675]
  Location: Cytoplasm
  Evidence for the pathway: by sequence model

Pathway: trehalose degradation (glycan degradation) in Escherichia coli O157:H7 (strain EC4115 / EHEC).
